Reaction catalysed:
- Release of signal peptides from bacterial membrane prolipoproteins. Hydrolyzes -Xaa-Yaa-Zaa-|-(S,diacylglyceryl)Cys-, in which Xaa is hydrophobic (preferably Leu), and Yaa (Ala or Ser) and Zaa (Gly or Ala) have small, neutral side chains
Pathways recorded on its proteins:
- Protein modification; lipoprotein biosynthesis (signal peptide cleavage) (421)

Swiss-Prot proteins (421 in 421 organisms):
- Acaryochloris marina (strain MBIC 11017): lspA (B0C3E3)
- Acetivibrio thermocellus (strain ATCC 27405 / DSM 1237 / JCM 9322 / NBRC 103400 / NCIMB 10682 / NRRL B-4536 / VPI 7372) (Clostridium thermocellum): lspA (A3DDW4)
- Acinetobacter baumannii (strain AB307-0294): lspA (B7H305)
- Acinetobacter baumannii (strain ATCC 17978 / DSM 105126 / CIP 53.77 / LMG 1025 / NCDC KC755 / 5377): lspA (A3M0S2)
- Acinetobacter baumannii (strain SDF): lspA (B0VMM0)
- Acinetobacter baylyi (strain ATCC 33305 / BD413 / ADP1): lspA (Q6FG03)
- Actinobacillus succinogenes (strain ATCC 55618 / DSM 22257 / CCUG 43843 / 130Z): lspA (A6VQH9)
- Aeromonas hydrophila subsp. hydrophila (strain ATCC 7966 / DSM 30187 / BCRC 13018 / CCUG 14551 / JCM 1027 / KCTC 2358 / NCIMB 9240 / NCTC 8049): lspA (A0KG40)
- Alteromonas mediterranea (strain DSM 17117 / CIP 110805 / LMG 28347 / Deep ecotype): lspA (B4RVP1)
- Amoebophilus asiaticus (strain 5a2): lspA (B3EU56)
- Anaeromyxobacter sp. (strain Fw109-5): lspA (A7H688)
- Anaplasma marginale (strain Florida): lspA (B9KGU3)
- Anaplasma marginale (strain St. Maries): lspA (Q5P9U0)
- Anaplasma phagocytophilum (strain HZ): lspA (Q2GIV1)
- Anoxybacillus flavithermus (strain DSM 21510 / WK1): lspA (B7GFB0)
- Aquifex aeolicus (strain VF5): lspA (O67692)
- Azoarcus olearius: lspA (A1K4R6)
- Bacillus anthracis: lspA (Q81WE6)
- Bacillus anthracis (strain A0248): lspA (C3P663)
- Bacillus anthracis (strain CDC 684 / NRRL 3495): lspA (C3L732)
- Bacillus cereus (strain 03BB102): lspA (C1EPQ7)
- Bacillus cereus (strain AH187): lspA (B7HLM7)
- Bacillus cereus (strain AH820): lspA (B7JJY0)
- Bacillus cereus (strain ATCC 10987 / NRS 248): lspA (Q732H6)
- Bacillus cereus (strain B4264): lspA (B7H6M9)
- Bacillus cereus (strain G9842): lspA (B7IUQ3)
- Bacillus cereus (strain Q1): lspA (B9IVX0)
- Bacillus cereus (strain ZK / E33L): lspA (Q636D3)
- Bacillus cytotoxicus (strain DSM 22905 / CIP 110041 / 391-98 / NVH 391-98): lspA (A7GRL8)
- Bacillus mycoides (strain KBAB4) (Bacillus weihenstephanensis): lspA (A9VTD3)
- Bacillus pumilus (strain SAFR-032): lspA (A8FD10)
- Bacillus subtilis (strain 168): lspA (Q45479)
- Bacillus thuringiensis subsp. konkukian (strain 97-27): lspA (Q6HES1)
- Bacillus velezensis (strain DSM 23117 / BGSC 10A6 / LMG 26770 / FZB42) (Bacillus amyloliquefaciens subsp. plantarum): lspA (A7Z4G5)
- Bartonella bacilliformis (strain ATCC 35685 / KC583 / Herrer 020/F12,63): lspA (A1UUG9)
- Bartonella henselae (strain ATCC 49882 / DSM 28221 / CCUG 30454 / Houston 1) (Rochalimaea henselae): lspA (Q6G5A2)
- Bartonella quintana (strain Toulouse) (Rochalimaea quintana): lspA (Q6G1A8)
- Bartonella tribocorum (strain DSM 28219 / CCUG 45778 / CIP 105476 / IBS 506): lspA (A9IL10)
- Beijerinckia indica subsp. indica (strain ATCC 9039 / DSM 1715 / NCIMB 8712): lspA (B2II67)
- Bifidobacterium adolescentis (strain ATCC 15703 / DSM 20083 / NCTC 11814 / E194a): lspA (A1A2I0)
- Bifidobacterium longum (strain DJO10A): lspA (B3DQ87)
- Bifidobacterium longum (strain NCC 2705): lspA (Q8G7W3)
- Bifidobacterium longum subsp. infantis (strain ATCC 15697 / DSM 20088 / JCM 1222 / NCTC 11817 / S12): lspA (B7GQ27)
- Blochmanniella floridana: lspA (Q7VQK9)
- Blochmanniella pennsylvanica (strain BPEN): lspA (Q493S2)
- Borrelia duttonii (strain Ly): lspA (B5RM28)
- Borrelia garinii subsp. bavariensis (strain ATCC BAA-2496 / DSM 23469 / PBi) (Borreliella bavariensis): lspA (Q661F0)
- Borrelia hermsii (strain HS1 / DAH): lspA (B2S0H3)
- Borrelia recurrentis (strain A1): lspA (B5RRS4)
- Borrelia turicatae (strain 91E135): lspA (A1QZQ6)
- Borreliella afzelii (strain PKo) (Borrelia afzelii): lspA (Q0SN37)
- Borreliella burgdorferi (strain ATCC 35210 / DSM 4680 / CIP 102532 / B31) (Borrelia burgdorferi): lspA (O51425)
- Borreliella burgdorferi (strain ZS7) (Borrelia burgdorferi): lspA (B7J235)
- Brevibacillus brevis (strain 47 / JCM 6285 / NBRC 100599): lspA (C0ZG49)
- Brucella abortus (strain 2308): lspA (Q2YNY8)
- Brucella abortus (strain S19): lspA (B2S8E3)
- Brucella abortus biovar 1 (strain 9-941): lspA (Q57FM7)
- Brucella canis (strain ATCC 23365 / NCTC 10854 / RM-666): lspA (A9M794)
- Brucella melitensis biotype 1 (strain ATCC 23456 / CCUG 17765 / NCTC 10094 / 16M): lspA (Q8YES8)
- Brucella melitensis biotype 2 (strain ATCC 23457): lspA (C0RGK4)
- Brucella ovis (strain ATCC 25840 / 63/290 / NCTC 10512): lspA (A5VN85)
- Brucella suis (strain ATCC 23445 / NCTC 10510): lspA (B0CIQ7)
- Brucella suis biovar 1 (strain 1330): lspA (Q8G308)
- Buchnera aphidicola subsp. Acyrthosiphon pisum (strain 5A): lspA (B8D8U9)
- Buchnera aphidicola subsp. Acyrthosiphon pisum (strain APS) (Acyrthosiphon pisum symbiotic bacterium): lspA (P57248)
- Buchnera aphidicola subsp. Acyrthosiphon pisum (strain Tuc7): lspA (B8D753)
- Buchnera aphidicola subsp. Baizongia pistaciae (strain Bp): lspA (Q89AV0)
- Buchnera aphidicola subsp. Schizaphis graminum (strain Sg): lspA (Q8K9Z3)
- Burkholderia ambifaria (strain ATCC BAA-244 / DSM 16087 / CCUG 44356 / LMG 19182 / AMMD) (Burkholderia cepacia (strain AMMD)): lspA (Q0BCK7)
- Burkholderia ambifaria (strain MC40-6): lspA (B1YVA5)
- Burkholderia cenocepacia (strain ATCC BAA-245 / DSM 16553 / LMG 16656 / NCTC 13227 / J2315 / CF5610) (Burkholderia cepacia (strain J2315)): lspA (B4E8Z8)
- Burkholderia cenocepacia (strain HI2424): lspA (A0K9T6)
- Burkholderia lata (strain ATCC 17760 / DSM 23089 / LMG 22485 / NCIMB 9086 / R18194 / 383): lspA (Q39DM7)
- Burkholderia mallei (strain ATCC 23344): lspA (Q62HL3)
- Burkholderia mallei (strain NCTC 10229): lspA (A2S502)
- Burkholderia mallei (strain NCTC 10247): lspA (A3MN08)
- Burkholderia mallei (strain SAVP1): lspA (A1V6V3)
- Burkholderia multivorans (strain ATCC 17616 / 249): lspA (A9AGN5)
- Burkholderia orbicola (strain AU 1054): lspA (Q1BUA0)
- Burkholderia orbicola (strain MC0-3): lspA (B1JXC4)
- Burkholderia pseudomallei (strain 1106a): lspA (A3NSD0)
- Burkholderia pseudomallei (strain 1710b): lspA (Q3JV70)
- Burkholderia pseudomallei (strain 668): lspA (A3N6P6)
- Burkholderia pseudomallei (strain K96243): lspA (Q63WI4)
- Burkholderia thailandensis (strain ATCC 700388 / DSM 13276 / CCUG 48851 / CIP 106301 / E264): lspA (Q2T0H4)
- Burkholderia vietnamiensis (strain G4 / LMG 22486) (Burkholderia cepacia (strain R1808)): lspA (A4JH33)
- Caldanaerobacter subterraneus subsp. tengcongensis (strain DSM 15242 / JCM 11007 / NBRC 100824 / MB4) (Thermoanaerobacter tengcongensis): lspA (Q8R9R0)
- Caldicellulosiruptor bescii (strain ATCC BAA-1888 / DSM 6725 / KCTC 15123 / Z-1320) (Anaerocellum thermophilum): lspA (B9MS17)
- Campylobacter jejuni (strain RM1221): lspA (Q5HWA6)
- Campylobacter jejuni subsp. doylei (strain ATCC BAA-1458 / RM4099 / 269.97): lspA (A7H513)
- Campylobacter jejuni subsp. jejuni serotype O:2 (strain ATCC 700819 / NCTC 11168): lspA (Q0PBE9)
- Campylobacter jejuni subsp. jejuni serotype O:23/36 (strain 81-176): lspA (A1VY81)
- Campylobacter jejuni subsp. jejuni serotype O:6 (strain 81116 / NCTC 11828): lspA (A8FKE9)
- Caulobacter vibrioides (strain ATCC 19089 / CIP 103742 / CB 15) (Caulobacter crescentus): lspA (Q9AAA6)
- Cellvibrio japonicus (strain Ueda107) (Pseudomonas fluorescens subsp. cellulosa): lspA (B3PE13)
- Chlamydia abortus (strain DSM 27085 / S26/3) (Chlamydophila abortus): lspA (Q5L6Q8)
- Chlamydia caviae (strain ATCC VR-813 / DSM 19441 / 03DC25 / GPIC) (Chlamydophila caviae): lspA (Q824E2)
- Chlamydia felis (strain Fe/C-56) (Chlamydophila felis): lspA (Q253G9)
- Chlamydia muridarum (strain MoPn / Nigg): lspA (Q9PJY8)
- Chlamydia pneumoniae (Chlamydophila pneumoniae): lspA (Q9Z817)
- Chlamydia trachomatis serovar A (strain ATCC VR-571B / DSM 19440 / HAR-13): lspA (Q3KLU5)
- Chlamydia trachomatis serovar D (strain ATCC VR-885 / DSM 19411 / UW-3/Cx): lspA (O84413)
- Chlamydia trachomatis serovar L2 (strain ATCC VR-902B / DSM 19102 / 434/Bu): lspA (B0B7X8)
- Chlamydia trachomatis serovar L2b (strain UCH-1/proctitis): lspA (B0BC43)
- Chlorobaculum parvum (strain DSM 263 / NCIMB 8327) (Chlorobium vibrioforme subsp. thiosulfatophilum): lspA (B3QQ42)
- Chlorobaculum tepidum (strain ATCC 49652 / DSM 12025 / NBRC 103806 / TLS) (Chlorobium tepidum): lspA (Q8KBH7)
- Chlorobium chlorochromatii (strain CaD3): lspA (Q3AQW9)
- Chlorobium limicola (strain DSM 245 / NBRC 103803 / 6330): lspA (B3EEM7)
- Chlorobium luteolum (strain DSM 273 / BCRC 81028 / 2530) (Pelodictyon luteolum): lspA (Q3B5L1)
- Chlorobium phaeobacteroides (strain BS1): lspA (B3ELA5)
- Chlorobium phaeobacteroides (strain DSM 266 / SMG 266 / 2430): lspA (A1BED5)
- Chlorobium phaeovibrioides (strain DSM 265 / 1930) (Prosthecochloris vibrioformis (strain DSM 265)): lspA (A4SDK1)
- Chromobacterium violaceum (strain ATCC 12472 / DSM 30191 / JCM 1249 / CCUG 213 / NBRC 12614 / NCIMB 9131 / NCTC 9757 / MK): lspA (Q7NS58)
- Citrobacter koseri (strain ATCC BAA-895 / CDC 4225-83 / SGSC4696): lspA (A8ALT5)
- Clostridioides difficile (strain 630) (Peptoclostridium difficile): lspA (Q182T8)
- Clostridium acetobutylicum (strain ATCC 824 / DSM 792 / JCM 1419 / IAM 19013 / LMG 5710 / NBRC 13948 / NRRL B-527 / VKM B-1787 / 2291 / W): lspA (Q97H98)
- Clostridium novyi (strain NT): lspA (A0Q072)
- Clostridium tetani (strain Massachusetts / E88): lspA (Q894D4)
- Coxiella burnetii (strain Dugway 5J108-111): lspA (A9KEI7)
- Coxiella burnetii (strain RSA 331 / Henzerling II): lspA (A9NBM6)
- Coxiella burnetii (strain RSA 493 / Nine Mile phase I): lspA (Q83EC8)
- Cronobacter sakazakii (strain ATCC BAA-894) (Enterobacter sakazakii): lspA (A7MIM2)
- Cupriavidus necator (strain ATCC 17699 / DSM 428 / KCTC 22496 / NCIMB 10442 / H16 / Stanier 337) (Ralstonia eutropha): lspA (Q0K799)
- Cupriavidus pinatubonensis (strain JMP 134 / LMG 1197) (Cupriavidus necator (strain JMP 134)): lspA (Q46XM6)
- Cupriavidus taiwanensis (strain DSM 17343 / BCRC 17206 / CCUG 44338 / CIP 107171 / LMG 19424 / R1) (Ralstonia taiwanensis (strain LMG 19424)): lspA (B3R6E9)
- Cyanothece sp. (strain PCC 7425 / ATCC 29141): lspA (B8HXG1)
- Dehalococcoides mccartyi (strain ATCC BAA-2100 / JCM 16839 / KCTC 5957 / BAV1): lspA (A5FPV7)
- Dehalococcoides mccartyi (strain ATCC BAA-2266 / KCTC 15142 / 195) (Dehalococcoides ethenogenes (strain 195)): lspA (Q3Z6R4)
- Dehalococcoides mccartyi (strain CBDB1): lspA (Q3ZYT1)
- Deinococcus radiodurans (strain ATCC 13939 / DSM 20539 / JCM 16871 / CCUG 27074 / LMG 4051 / NBRC 15346 / NCIMB 9279 / VKM B-1422 / R1): lspA (Q9RRU7)
- Desulfitobacterium hafniense (strain DSM 10664 / DCB-2): lspA (B8FT17)
- Desulfitobacterium hafniense (strain Y51): lspA (Q24TI7)
- Desulforapulum autotrophicum (strain ATCC 43914 / DSM 3382 / VKM B-1955 / HRM2) (Desulfobacterium autotrophicum): lspA (C0QGT5)
- Desulfotalea psychrophila (strain LSv54 / DSM 12343): lspA (Q6AK46)
- Dichelobacter nodosus (strain VCS1703A): lspA (A5EWT1)
- Ectopseudomonas mendocina (strain ymp) (Pseudomonas mendocina): lspA (A4XQV6)
- Enterobacter sp. (strain 638): lspA (A4W6E2)
- Enterococcus faecalis (strain ATCC 700802 / V583): lspA (Q834D8)
- Erwinia tasmaniensis (strain DSM 17950 / CFBP 7177 / CIP 109463 / NCPPB 4357 / Et1/99): lspA (B2VH02)
- Escherichia coli (strain 55989 / EAEC): lspA (B7L4E9)
- Escherichia coli (strain ATCC 8739 / DSM 1576 / NBRC 3972 / NCIMB 8545 / WDCM 00012 / Crooks): lspA (B1IRE8)
- Escherichia coli (strain K12 / DH10B): lspA (B1XBF2)
- Escherichia coli (strain K12 / MC4100 / BW2952): lspA (C4ZPV3)
- Escherichia coli (strain K12): lspA (P00804)
- Escherichia coli (strain SE11): lspA (B6HZ22)
- Escherichia coli (strain SMS-3-5 / SECEC): lspA (B1LFV7)
- Escherichia coli (strain UTI89 / UPEC): lspA (Q1RGH5)
- Escherichia coli O127:H6 (strain E2348/69 / EPEC): lspA (B7UI72)
- Escherichia coli O139:H28 (strain E24377A / ETEC): lspA (A7ZHB6)
- Escherichia coli O157:H7: lspA (Q8XA48)
- Escherichia coli O157:H7 (strain EC4115 / EHEC): lspA (B5YYB9)
- Escherichia coli O17:K52:H18 (strain UMN026 / ExPEC): lspA (B7N7Q1)
- Escherichia coli O1:K1 / APEC: lspA (A1A775)
- Escherichia coli O45:K1 (strain S88 / ExPEC): lspA (B7MAE7)
- Escherichia coli O6:H1 (strain CFT073 / ATCC 700928 / UPEC): lspA (Q8FLB6)
- Escherichia coli O6:K15:H31 (strain 536 / UPEC): lspA (Q0TLW4)
- Escherichia coli O7:K1 (strain IAI39 / ExPEC): lspA (B7NHD1)
- Escherichia coli O8 (strain IAI1): lspA (B7M0C3)
- Escherichia coli O81 (strain ED1a): lspA (B7MNN2)
- Escherichia coli O9:H4 (strain HS): lspA (A7ZVX5)
- Escherichia fergusonii (strain ATCC 35469 / DSM 13698 / CCUG 18766 / IAM 14443 / JCM 21226 / LMG 7866 / NBRC 102419 / NCTC 12128 / CDC 0568-73): lspA (B7LVN3)
- Francisella tularensis subsp. holarctica (strain LVS): lspA (Q2A4Z5)
- Francisella tularensis subsp. holarctica (strain OSU18): lspA (Q0BNB6)
- Francisella tularensis subsp. mediasiatica (strain FSC147): lspA (B2SF87)
- Francisella tularensis subsp. novicida (strain ATCC 15482 / CCUG 33449 / U112): lspA (A0Q528)
- Francisella tularensis subsp. tularensis (strain FSC 198): lspA (Q14HT3)
- Francisella tularensis subsp. tularensis (strain SCHU S4 / Schu 4): lspA (Q5NGD1)
- Fusobacterium nucleatum subsp. nucleatum (strain ATCC 25586 / DSM 15643 / BCRC 10681 / CIP 101130 / JCM 8532 / KCTC 2640 / LMG 13131 / VPI 4355): lspA (Q8RH46)
- Geobacillus kaustophilus (strain HTA426): lspA (Q5L0V0)
- Geobacillus thermodenitrificans (strain NG80-2): lspA (A4IM26)
- Geobacter metallireducens (strain ATCC 53774 / DSM 7210 / GS-15): lspA (Q39YS9)
- Geobacter sulfurreducens (strain ATCC 51573 / DSM 12127 / PCA): lspA (Q747Y0)
- Gillisella ampelina (strain ATCC BAA-846 / DSM 112012 / S4) (Agrobacterium vitis): lspA (B9JZH6)
- Gloeobacter violaceus (strain ATCC 29082 / PCC 7421): lspA (Q7NPI3)
- Gloeothece citriformis (strain PCC 7424) (Cyanothece sp. (strain PCC 7424)): lspA (B7KFK1)
- Haemophilus ducreyi (strain 35000HP / ATCC 700724): lspA (Q7VPK5)
- Haemophilus influenzae (strain 86-028NP): lspA (Q4QLQ6)
- Haemophilus influenzae (strain ATCC 51907 / DSM 11121 / KW20 / Rd): lspA (P44975)
- Haemophilus influenzae (strain PittGG): lspA (A5UID8)
- Halalkalibacterium halodurans (strain ATCC BAA-125 / DSM 18197 / FERM 7344 / JCM 9153 / C-125) (Bacillus halodurans): lspA (Q9K9V2)
- Halothermothrix orenii (strain H 168 / OCM 544 / DSM 9562): lspA (B8CWL9)
- Helicobacter acinonychis (strain Sheeba): lspA (Q17VS8)
- Helicobacter pylori (strain ATCC 700392 / 26695) (Campylobacter pylori): lspA (P25178)
- Helicobacter pylori (strain HPAG1): lspA (Q1CV80)
- Helicobacter pylori (strain J99 / ATCC 700824) (Campylobacter pylori J99): lspA (Q9ZMZ3)
- Helicobacter pylori (strain P12): lspA (B6JPH7)
- Helicobacter pylori (strain Shi470): lspA (B2UW72)
- Histophilus somni (strain 129Pt) (Haemophilus somnus): lspA (Q0I1V9)
- Histophilus somni (strain 2336) (Haemophilus somnus): lspA (B0UV09)
- Hydrogenovibrio crunogenus (strain DSM 25203 / XCL-2) (Thiomicrospira crunogena): lspA (Q31ID1)
- Janthinobacterium sp. (strain Marseille) (Minibacterium massiliensis): lspA (A6SW70)
- Klebsiella aerogenes (strain ATCC 13048 / DSM 30053 / CCUG 1429 / JCM 1235 / KCTC 2190 / NBRC 13534 / NCIMB 10102 / NCTC 10006 / CDC 819-56) (Enterobacter aerogenes): lspA (P13514)
- Klebsiella pneumoniae subsp. pneumoniae (strain ATCC 700721 / MGH 78578): lspA (A6T4G1)
- Klebsiella variicola (strain 342) (Klebsiella pneumoniae): lspA (B5Y234)
- Lactiplantibacillus plantarum (strain ATCC BAA-793 / NCIMB 8826 / WCFS1) (Lactobacillus plantarum): lspA (Q88W75)
- Lactobacillus gasseri (strain ATCC 33323 / DSM 20243 / BCRC 14619 / CIP 102991 / JCM 1131 / KCTC 3163 / NCIMB 11718 / NCTC 13722 / AM63): lspA (Q043I1)
- Lactobacillus johnsonii (strain CNCM I-12250 / La1 / NCC 533): lspA (Q74JC2)
- Lactococcus lactis subsp. cremoris (strain MG1363): lspA (Q48729)
- Lactococcus lactis subsp. cremoris (strain SK11): lspA (Q02ZK6)
- Lactococcus lactis subsp. lactis (strain IL1403) (Streptococcus lactis): lspA (Q9CGU5)
- Latilactobacillus sakei subsp. sakei (strain 23K) (Lactobacillus sakei subsp. sakei): lspA (Q38X31)
- Leifsonia xyli subsp. xyli (strain CTCB07): lspA (Q6AE72)
- Leptospira biflexa serovar Patoc (strain Patoc 1 / ATCC 23582 / Paris): lspA (B0SRR1)
- Leptospira biflexa serovar Patoc (strain Patoc 1 / Ames): lspA (B0S977)
- Leptospira borgpetersenii serovar Hardjo-bovis (strain JB197): lspA (Q04QT4)
- Leptospira borgpetersenii serovar Hardjo-bovis (strain L550): lspA (Q053U5)
- Leptospira interrogans serogroup Icterohaemorrhagiae serovar Lai (strain 56601): lspA (Q8F6H0)
- Leptospira interrogans serogroup Icterohaemorrhagiae serovar copenhageni (strain Fiocruz L1-130): lspA (Q72PS8)
- Ligilactobacillus salivarius (strain UCC118) (Lactobacillus salivarius): lspA (Q1WTX7)
- Listeria innocua serovar 6a (strain ATCC BAA-680 / CLIP 11262): lspA (Q92AG4)
- Listeria monocytogenes serotype 4a (strain HCC23): lspA (B8DDQ9)
- Listeria monocytogenes serotype 4b (strain CLIP80459): lspA (C1KWE3)
- Listeria monocytogenes serotype 4b (strain F2365): lspA (Q71YH2)
- Listeria monocytogenes serovar 1/2a (strain ATCC BAA-679 / EGD-e): lspA (Q8Y656)
- Listeria welshimeri serovar 6b (strain ATCC 35897 / DSM 20650 / CCUG 15529 / CIP 8149 / NCTC 11857 / SLCC 5334 / V8): lspA (A0AJU9)
- Malacoplasma penetrans (strain HF-2) (Mycoplasma penetrans): lspA (Q8EWS0)
- Maridesulfovibrio salexigens (strain ATCC 14822 / DSM 2638 / NCIMB 8403 / VKM B-1763) (Desulfovibrio salexigens): lspA (C6BV90)
- Mesorhizobium japonicum (strain LMG 29417 / CECT 9101 / MAFF 303099) (Mesorhizobium loti (strain MAFF 303099)): lspA (Q98GR1)
- Methylibium petroleiphilum (strain ATCC BAA-1232 / LMG 22953 / PM1): lspA (A2SKB1)
- Methylobacterium nodulans (strain LMG 21967 / CNCM I-2342 / ORS 2060): lspA (B8IB41)
- Methylobacterium radiotolerans (strain ATCC 27329 / DSM 1819 / JCM 2831 / NBRC 15690 / NCIMB 10815 / 0-1): lspA (B1LSB3)
- Methylobacterium sp. (strain 4-46): lspA (B0UDF9)
- Methylocella silvestris (strain DSM 15510 / CIP 108128 / LMG 27833 / NCIMB 13906 / BL2): lspA (B8ETD6)
- Methylorubrum extorquens (strain PA1) (Methylobacterium extorquens): lspA (A9W565)
- Microcystis aeruginosa (strain NIES-843 / IAM M-2473): lspA (B0JFT3)
- Moorella thermoacetica (strain ATCC 39073 / JCM 9320): lspA (Q2RK54)
- Mycobacterium avium (strain 104): lspA (A0QHM5)
- Mycobacterium bovis (strain ATCC BAA-935 / AF2122/97): lspA (P65263)
- Mycobacterium bovis (strain BCG / Pasteur 1173P2): lspA (A1KIW9)
- Mycobacterium leprae (strain Br4923): lspA (B8ZR76)
- Mycobacterium leprae (strain TN): lspA (Q9X7E7)
- Mycobacterium tuberculosis (strain ATCC 25618 / H37Rv): lspA (P9WK99)
- Mycobacterium tuberculosis (strain CDC 1551 / Oshkosh): lspA (P9WK98)
- Mycolicibacterium smegmatis (strain ATCC 700084 / mc(2)155) (Mycobacterium smegmatis): lspA (A0QX51)
- Mycoplasmoides gallisepticum (strain R(low / passage 15 / clone 2)) (Mycoplasma gallisepticum): lspA (Q7NBQ3)
- Mycoplasmoides genitalium (strain ATCC 33530 / DSM 19775 / NCTC 10195 / G37) (Mycoplasma genitalium): lspA (Q49401)
- Mycoplasmoides pneumoniae (strain ATCC 29342 / M129 / Subtype 1) (Mycoplasma pneumoniae): lspA (P75484)
- Natranaerobius thermophilus (strain ATCC BAA-1301 / DSM 18059 / JW/NM-WN-LF): lspA (B2A2J1)
- Neisseria gonorrhoeae (strain ATCC 700825 / FA 1090): lspA (Q5FAF3)
- Neisseria meningitidis serogroup A / serotype 4A (strain DSM 15465 / Z2491): lspA (P65264)
- Neisseria meningitidis serogroup B (strain ATCC BAA-335 / MC58): lspA (P65265)
- Neisseria meningitidis serogroup C (strain 053442): lspA (A9M1J8)
- Neisseria meningitidis serogroup C / serotype 2a (strain ATCC 700532 / DSM 15464 / FAM18): lspA (A1KS63)
- Nitratidesulfovibrio vulgaris (strain ATCC 29579 / DSM 644 / CCUG 34227 / NCIMB 8303 / VKM B-1760 / Hildenborough) (Desulfovibrio vulgaris): lspA (Q72AR4)
- Nitratidesulfovibrio vulgaris (strain DP4) (Desulfovibrio vulgaris): lspA (A1VCU2)
- Nitrobacter hamburgensis (strain DSM 10229 / NCIMB 13809 / X14): lspA (Q1QIP9)
- Nostoc punctiforme (strain ATCC 29133 / PCC 73102): lspA (B2IU55)
- Nostoc sp. (strain PCC 7120 / SAG 25.82 / UTEX 2576): lspA (Q8YNI8)
- Oceanobacillus iheyensis (strain DSM 14371 / CIP 107618 / JCM 11309 / KCTC 3954 / HTE831): lspA (Q8ER40)
- Oleidesulfovibrio alaskensis (strain ATCC BAA-1058 / DSM 17464 / G20) (Desulfovibrio alaskensis): lspA (Q30ZF6)
- Orientia tsutsugamushi (strain Boryong) (Rickettsia tsutsugamushi): lspA (A5CFG7)
- Orientia tsutsugamushi (strain Ikeda) (Rickettsia tsutsugamushi): lspA (B3CS08)
- Paraburkholderia phymatum (strain DSM 17167 / CIP 108236 / LMG 21445 / STM815) (Burkholderia phymatum): lspA (B2JDY8)
- Paraburkholderia phytofirmans (strain DSM 17436 / LMG 22146 / PsJN) (Burkholderia phytofirmans): lspA (B2T6I8)
- Parasynechococcus marenigrum (strain WH8102): lspA (Q7U7A6)
- Pasteurella multocida (strain Pm70): lspA (P57959)
- Pelagibacter ubique (strain HTCC1062): lspA (Q4FPB0)
- Pelodictyon phaeoclathratiforme (strain DSM 5477 / BU-1): lspA (B4SD15)
- Pelotomaculum thermopropionicum (strain DSM 13744 / JCM 10971 / SI): lspA (A5D178)
- Photorhabdus laumondii subsp. laumondii (strain DSM 15139 / CIP 105565 / TT01) (Photorhabdus luminescens subsp. laumondii): lspA (Q7N8X1)
- Polaromonas sp. (strain JS666 / ATCC BAA-500): lspA (Q125P4)
- Polynucleobacter necessarius subsp. necessarius (strain STIR1): lspA (B1XW26)
- Porphyromonas gingivalis (strain ATCC 33277 / DSM 20709 / CIP 103683 / JCM 12257 / NCTC 11834 / 2561): lspA (B2RI39)
- Porphyromonas gingivalis (strain ATCC BAA-308 / W83): lspA (Q7MUD1)
- Pseudoalteromonas atlantica (strain T6c / ATCC BAA-1087): lspA (Q15R05)
- Pseudoalteromonas translucida (strain TAC 125): lspA (Q3IEA1)
- Pseudomonas aeruginosa (strain ATCC 15692 / DSM 22644 / CIP 104116 / JCM 14847 / LMG 12228 / 1C / PRS 101 / PAO1): lspA (Q9HVM5)
- Pseudomonas aeruginosa (strain UCBPP-PA14): lspA (Q02GB8)
- Pseudomonas fluorescens: lspA (P17942)
- Pseudomonas fluorescens (strain ATCC BAA-477 / NRRL B-23932 / Pf-5): lspA (Q4K5U5)
- Pseudomonas fluorescens (strain Pf0-1): lspA (Q3K6L6)
- Pseudomonas paraeruginosa (strain DSM 24068 / PA7) (Pseudomonas aeruginosa (strain PA7)): lspA (A6VBU6)
- Pseudomonas putida (strain ATCC 47054 / DSM 6125 / CFBP 8728 / NCIMB 11950 / KT2440): lspA (Q88Q91)
- Pseudomonas syringae pv. tomato (strain ATCC BAA-871 / DC3000): lspA (Q889E3)
- Psychromonas ingrahamii (strain DSM 17664 / CCUG 51855 / 37): lspA (A1SZP2)
- Ralstonia nicotianae (strain ATCC BAA-1114 / GMI1000) (Ralstonia solanacearum): lspA (Q8XWL5)
- Rhizobium meliloti (strain 1021) (Ensifer meliloti) (Sinorhizobium meliloti): lspA (Q92SJ3)
- Rhizorhabdus wittichii (strain DSM 6014 / CCUG 31198 / JCM 15750 / NBRC 105917 / EY 4224 / RW1) (Sphingomonas wittichii): lspA (A5VCW2)
- Rhodococcus jostii (strain RHA1): lspA (Q0SHT6)
- Rhodopirellula baltica (strain DSM 10527 / NCIMB 13988 / SH1): lspA (Q7UF32)
- Rhodopseudomonas palustris (strain ATCC BAA-98 / CGA009): lspA (Q6N1M9)
- Rhodopseudomonas palustris (strain TIE-1): lspA (B3Q7Z4)
- Rickettsia africae (strain ESF-5): lspA (C3PND1)
- Rickettsia akari (strain Hartford): lspA (A8GNC3)
- Rickettsia bellii (strain OSU 85-389): lspA (A8GVJ0)
- Rickettsia bellii (strain RML369-C): lspA (Q1RI47)
- Rickettsia canadensis (strain McKiel): lspA (A8EZ20)
- Rickettsia conorii (strain ATCC VR-613 / Malish 7): lspA (Q92I62)
- Rickettsia felis (strain ATCC VR-1525 / URRWXCal2) (Rickettsia azadi): lspA (Q4ULU0)
- Rickettsia prowazekii (strain Madrid E): lspA (Q9ZDC4)
- Rickettsia typhi (strain ATCC VR-144 / Wilmington): lspA (Q68WX1)
- Salmonella agona (strain SL483): lspA (B5F725)
- Salmonella arizonae (strain ATCC BAA-731 / CDC346-86 / RSK2980): lspA (A9MR45)
- Salmonella choleraesuis (strain SC-B67): lspA (Q57TL4)
- Salmonella dublin (strain CT_02021853): lspA (B5FHE1)
- Salmonella enteritidis PT4 (strain P125109): lspA (B5R1N7)
- Salmonella gallinarum (strain 287/91 / NCTC 13346): lspA (B5RG82)
- Salmonella heidelberg (strain SL476): lspA (B4TIE6)
- Salmonella newport (strain SL254): lspA (B4T6H3)
- Salmonella paratyphi A (strain AKU_12601): lspA (B5BLL1)
- Salmonella paratyphi A (strain ATCC 9150 / SARB42): lspA (Q5PDL8)
- Salmonella paratyphi C (strain RKS4594): lspA (C0Q4I6)
- Salmonella schwarzengrund (strain CVM19633): lspA (B4TWN7)
- Salmonella typhi: lspA (Q8Z9N1)
- Salmonella typhimurium (strain LT2 / SGSC1412 / ATCC 700720): lspA (Q8ZRY9)
- Serratia marcescens: lspA (O52213)
- Serratia proteamaculans (strain 568): lspA (A8G9L5)
- Shewanella amazonensis (strain ATCC BAA-1098 / SB2B): lspA (A1S426)
- Shewanella baltica (strain OS155 / ATCC BAA-1091): lspA (A3D1G6)
- Shewanella baltica (strain OS185): lspA (A6WKD5)
- Shewanella baltica (strain OS195): lspA (A9L4U8)
- Shewanella baltica (strain OS223): lspA (B8EFC6)
- Shewanella halifaxensis (strain HAW-EB4): lspA (B0TJB0)
- Shewanella loihica (strain ATCC BAA-1088 / PV-4): lspA (A3QBX3)
- Shewanella oneidensis (strain ATCC 700550 / JCM 31522 / CIP 106686 / LMG 19005 / NCIMB 14063 / MR-1): lspA (Q8EBI5)
- Shewanella pealeana (strain ATCC 700345 / ANG-SQ1): lspA (A8H1H4)
- Shewanella piezotolerans (strain WP3 / JCM 13877): lspA (B8CSC0)
- Shewanella sediminis (strain HAW-EB3): lspA (A8FSI3)
- Shewanella sp. (strain MR-4): lspA (Q0HFZ0)
- Shewanella sp. (strain MR-7): lspA (Q0HS83)
- Shewanella woodyi (strain ATCC 51908 / MS32): lspA (B1KIT6)
- Shigella boydii serotype 18 (strain CDC 3083-94 / BS512): lspA (B2U246)
- Shigella boydii serotype 4 (strain Sb227): lspA (Q326J6)
- Shigella dysenteriae serotype 1 (strain Sd197): lspA (Q32K70)
- Shigella flexneri: lspA (Q83MH1)
- Shigella flexneri serotype 5b (strain 8401): lspA (Q0T8G7)
- Shigella sonnei (strain Ss046): lspA (Q3Z5Y3)
- Shouchella clausii (strain KSM-K16) (Alkalihalobacillus clausii): lspA (Q5WFI5)
- Sinorhizobium fredii (strain NBRC 101917 / NGR234): lspA (C3MEK8)
- Sodalis glossinidius (strain morsitans): lspA (Q2NVY5)
- Solibacter usitatus (strain Ellin6076): lspA (Q01VL4)
- Sphingopyxis alaskensis (strain DSM 13593 / LMG 18877 / RB2256) (Sphingomonas alaskensis): lspA (Q1GQK7)
- Staphylococcus aureus: lspA (P31024)
- Staphylococcus aureus (strain COL): lspA (Q5HGN6)
- Staphylococcus aureus (strain JH1): lspA (A6U115)
- Staphylococcus aureus (strain JH9): lspA (A5IS81)
- Staphylococcus aureus (strain MRSA252): lspA (Q6GHN9)
- Staphylococcus aureus (strain MSSA476): lspA (Q6GA17)
- Staphylococcus aureus (strain MW2): lspA (P65268)
- Staphylococcus aureus (strain Mu3 / ATCC 700698): lspA (A7X1E3)
- Staphylococcus aureus (strain Mu50 / ATCC 700699): lspA (P65266)
- Staphylococcus aureus (strain N315): lspA (P65267)
- Staphylococcus aureus (strain NCTC 8325 / PS 47): lspA (Q2FZ79)
- Staphylococcus aureus (strain Newman): lspA (A6QG97)
- Staphylococcus aureus (strain USA300 / TCH1516): lspA (A8Z3N3)
- Staphylococcus aureus (strain USA300): lspA (Q2FHP2)
- Staphylococcus aureus (strain bovine RF122 / ET3-1): lspA (Q2YXH2)
- Staphylococcus carnosus (strain TM300): lspA (Q59835)
- Staphylococcus epidermidis (strain ATCC 12228 / FDA PCI 1200): lspA (Q8CPK0)
- Staphylococcus epidermidis (strain ATCC 35984 / DSM 28319 / BCRC 17069 / CCUG 31568 / BM 3577 / RP62A): lspA (Q5HPZ5)
- Staphylococcus haemolyticus (strain JCSC1435): lspA (Q4L5P8)
- Streptococcus agalactiae serotype III (strain NEM316): lspA (Q8E4G5)
- Streptococcus agalactiae serotype Ia (strain ATCC 27591 / A909 / CDC SS700): lspA (Q3K0E6)
- Streptococcus agalactiae serotype V (strain ATCC BAA-611 / 2603 V/R): lspA (Q8DYV7)
- Streptococcus mutans serotype c (strain ATCC 700610 / UA159): lspA (Q8DUQ0)
- Streptococcus pneumoniae (strain ATCC BAA-255 / R6): lspA (Q8DQ64)
- Streptococcus pyogenes serotype M1: lspA (Q9A0D2)
- Streptococcus pyogenes serotype M12 (strain MGAS2096): lspA (Q1JCF3)
- Streptococcus pyogenes serotype M12 (strain MGAS9429): lspA (Q1JMD2)
- Streptococcus pyogenes serotype M18 (strain MGAS8232): lspA (Q8P1G4)
- Streptococcus pyogenes serotype M2 (strain MGAS10270): lspA (Q1JHH8)
- Streptococcus pyogenes serotype M28 (strain MGAS6180): lspA (Q48U75)
- Streptococcus pyogenes serotype M3 (strain ATCC BAA-595 / MGAS315): lspA (P0DC20)
- Streptococcus pyogenes serotype M3 (strain SSI-1): lspA (P0DC21)
- Streptococcus pyogenes serotype M4 (strain MGAS10750): lspA (Q1J798)
- Streptococcus pyogenes serotype M5 (strain Manfredo): lspA (A2RF66)
- Streptococcus pyogenes serotype M6 (strain ATCC BAA-946 / MGAS10394): lspA (Q5XCS3)
- Streptococcus thermophilus (strain ATCC BAA-250 / LMG 18311): lspA (Q5M5G2)
- Streptococcus thermophilus (strain ATCC BAA-491 / LMD-9): lspA (Q03LU4)
- Streptococcus thermophilus (strain CNRZ 1066): lspA (Q5M0X5)
- Streptomyces avermitilis (strain ATCC 31267 / DSM 46492 / JCM 5070 / NBRC 14893 / NCIMB 12804 / NRRL 8165 / MA-4680): lspA (Q82AC7)
- Streptomyces coelicolor (strain ATCC BAA-471 / A3(2) / M145): lspA (Q9S2X7)
- Streptomyces griseus subsp. griseus (strain JCM 4626 / CBS 651.72 / NBRC 13350 / KCC S-0626 / ISP 5235): lspA (B1W0K0)
- Sulfurihydrogenibium sp. (strain YO3AOP1): lspA (B2V758)
- Sulfurimonas denitrificans (strain ATCC 33889 / DSM 1251) (Thiomicrospira denitrificans (strain ATCC 33889 / DSM 1251)): lspA (Q30NW9)
- Sulfurovum sp. (strain NBC37-1): lspA (A6Q6B7)
- Symbiobacterium thermophilum (strain DSM 24528 / JCM 14929 / IAM 14863 / T): lspA (Q67Q16)
- Synechococcus sp. (strain RCC307): lspA (A5GTI3)
- Synechocystis sp. (strain ATCC 27184 / PCC 6803 / Kazusa): lspA (P73540)
- Syntrophomonas wolfei subsp. wolfei (strain DSM 2245B / Goettingen): lspA (Q0AXF8)
- Syntrophotalea carbinolica (strain DSM 2380 / NBRC 103641 / GraBd1) (Pelobacter carbinolicus): lspA (Q3A1R4)
- Syntrophus aciditrophicus (strain SB): lspA (Q2LTG5)
- Teredinibacter turnerae (strain ATCC 39867 / T7901): lspA (C5BQX3)
- Thermodesulfovibrio yellowstonii (strain ATCC 51303 / DSM 11347 / YP87): lspA (B5YJT2)
- Thermosynechococcus vestitus (strain NIES-2133 / IAM M-273 / BP-1): lspA (Q8DGA3)
- Tolumonas auensis (strain DSM 9187 / NBRC 110442 / TA 4): lspA (C4LD11)
- Treponema denticola (strain ATCC 35405 / DSM 14222 / CIP 103919 / JCM 8153 / KCTC 15104): lspA (Q73JG0)
- Treponema pallidum (strain DSM 117211 / Nichols): lspA (O83943)
- Trichormus variabilis (strain ATCC 29413 / PCC 7937) (Anabaena variabilis): lspA (Q3MA96)
- Tropheryma whipplei (strain TW08/27) (Whipple's bacillus): lspA (Q83I41)
- Tropheryma whipplei (strain Twist) (Whipple's bacillus): lspA (Q83G22)
- Vibrio campbellii (strain ATCC BAA-1116): lspA (A7MTD7)
- Vibrio cholerae serotype O1 (strain ATCC 39315 / El Tor Inaba N16961): lspA (Q9KU46)
- Vibrio cholerae serotype O1 (strain ATCC 39541 / Classical Ogawa 395 / O395): lspA (A5F8Z4)
- Vibrio cholerae serotype O1 (strain M66-2): lspA (C3LST8)
- Vibrio parahaemolyticus serotype O3:K6 (strain RIMD 2210633): lspA (Q87S89)
- Vibrio vulnificus (strain CMCP6): lspA (Q8DES8)
- Vibrio vulnificus (strain YJ016): lspA (Q7MNM7)
- Wigglesworthia glossinidia brevipalpis: lspA (Q8D2R1)
- Wolinella succinogenes (strain ATCC 29543 / DSM 1740 / CCUG 13145 / JCM 31913 / LMG 7466 / NCTC 11488 / FDC 602W) (Vibrio succinogenes): lspA (Q7M9M1)
- Xanthomonas campestris pv. campestris (strain 8004): lspA (Q4US41)
- Xanthomonas campestris pv. campestris (strain ATCC 33913 / DSM 3586 / NCPPB 528 / LMG 568 / P 25): lspA (Q8PBG5)
- Xanthomonas citri pv. citri (strain 306): lspA (Q8PN18)
- Xanthomonas euvesicatoria pv. vesicatoria (strain 85-10) (Xanthomonas campestris pv. vesicatoria): lspA (Q3BW41)
- Xanthomonas oryzae pv. oryzae (strain KACC10331 / KXO85): lspA (Q5H2E0)
- Xanthomonas oryzae pv. oryzae (strain MAFF 311018): lspA (Q2P5A9)
- Xanthomonas oryzae pv. oryzae (strain PXO99A): lspA (B2STC5)
- Xylella fastidiosa (strain 9a5c): lspA (Q9PAS8)
- Xylella fastidiosa (strain M12): lspA (B0U3Q8)
- Xylella fastidiosa (strain M23): lspA (B2I6V1)
- Xylella fastidiosa (strain Temecula1 / ATCC 700964): lspA (Q87BL6)
- Yersinia enterocolitica serotype O:8 / biotype 1B (strain NCTC 13174 / 8081): lspA (A1JJE2)
- Yersinia pestis: lspA (Q8ZIL9)
- Yersinia pestis (strain Pestoides F): lspA (A4TQF2)
- Yersinia pestis bv. Antiqua (strain Angola): lspA (A9R007)
- Yersinia pestis bv. Antiqua (strain Antiqua): lspA (Q1C0J2)
- Yersinia pestis bv. Antiqua (strain Nepal516): lspA (Q1CMV0)
- Yersinia pseudotuberculosis serotype I (strain IP32953): lspA (Q66ES3)
- Yersinia pseudotuberculosis serotype IB (strain PB1/+): lspA (B2K3M7)
- Yersinia pseudotuberculosis serotype O:1b (strain IP 31758): lspA (A7FMD6)
- Yersinia pseudotuberculosis serotype O:3 (strain YPIII): lspA (B1JKZ7)

This is EC 3.4.23.36, signal peptidase II.
Other names: bacterial leader peptidase I; lipoprotein signal peptidase; premurein-leader peptidase; prolipoprotein-signal peptidase; SPase II
Class: Hydrolases (EC 3.-.-.-) > Acting on peptide bonds (peptidases) (EC 3.4.-.-) > Aspartic endopeptidases (EC 3.4.23.-)
Comments:
- Inhibited by pepstatin and the antibiotic globomycin.
- Belongs to peptidase family A8.
- Formerly EC 3.4.99.35.
